irf8 (ZFIN:ZDB-GENE-040718-367)
Organism: Danio rerio
Type: Gene Ontology causal activity model

Annotated activities:
- irf8 acts causally upstream of or within regulation of neutrophil differentiation [PMID 21079149]
- irf8 acts causally upstream of or within macrophage differentiation [PMID 21079149]
- irf8 acts causally upstream of or within microglia development [PMID 25615614]
- irf8 acts causally upstream of or within hemopoiesis [PMID 25615614]
- irf8 acts causally upstream of or within myeloid cell development [PMID 25615614]
- irf8 acts causally upstream of or within myeloid leukocyte differentiation [PMID 22694745]
- irf8 acts causally upstream of or within regulation of macrophage differentiation [PMID 22658594]